Data on one enzyme class from the literature (BRENDA) (part 5 of 17)
Reaction: Hydrolysis of four peptide bonds in the viral precursor polyprotein, commonly with Asp or Glu in the P6 position, Cys or Thr in P1 and Ser or Ala in P1'
Inhibitors (-) in Hepacivirus C: (2S)-2-[[(2-[[(1S)-1-(methoxycarbonyl)-2-methylpropyl]carbamoyl]-4-[(7-methoxy-2-phenylquinolin-4-yl)oxy]cyclopent-2-en-1-yl)carbonyl]amino]butanoic acid [Thorstensson 2007]; (2S)-2-[[(2-[[(1S)-1-[[(1S)-1-cyclohexyl-2-(methylamino)-2-oxoethyl]carbamoyl]-2,2-dimethylpropyl]carbamoyl]-4-[(7-methoxy-2-phenylquinolin-4-yl)oxy]cyclopent-2-en-1-yl)carbonyl]amino]butanoic acid [Thorstensson 2007]; (2S)-2-[[(2-[[(1S)-1-[[(1S)-1-cyclohexyl-2-methoxy-2-oxoethyl]carbamoyl]-2,2-dimethylpropyl]carbamoyl]-4-[(7-methoxy-2-phenylquinolin-4-yl)oxy]cyclopent-2-en-1-yl)carbonyl]amino]butanoic acid [Thorstensson 2007]; (2S)-2-[[(2-[[(1S)-1-[[(1S)-1-cyclohexyl-2-methoxy-2-oxoethyl]carbamoyl]-2-methylpropyl]carbamoyl]-4-[(7-methoxy-2-phenylquinolin-4-yl)oxy]cyclopent-2-en-1-yl)carbonyl]amino]butanoic acid [Thorstensson 2007]; (S)-2-[[(1R,4R)-2-[(R)-1-[((S)-cyclohexyl-methoxycarbonyl-methyl)-carbamoyl]-2,2-dimethyl-propylcarbamoyl]-4-(7-methoxy-2-phenyl-quinolin-4-yloxy)-cyclopent-2-enecarbonyl]-amino]-pentanoic acid [Thorstensson 2007]; (S)-2-[[(1S,4S)-2-[(R)-1-[((S)-cyclohexyl-methoxycarbonylmethyl)-carbamoyl]-2,2-dimethyl-propylcarbamoyl]-4-(7-methoxy-2-phenyl-quinolin-4-yloxy)-cyclopent-2-enecarbonyl]-amino]-pentanoic acid [Thorstensson 2007]; N-([(1R,4R)-2-[[(1S)-1-[[(1S)-1-cyclohexyl-2-methoxy-2-oxoethyl]carbamoyl]-2-methylpropyl]carbamoyl]-4-[(7-methoxy-2-phenylquinolin-4-yl)oxy]cyclopent-2-en-1-yl]carbonyl)-L-norvaline [Thorstensson 2007]; N-([(1S,4S)-2-[[(1S)-1-[[(1S)-1-cyclohexyl-2-methoxy-2-oxoethyl]carbamoyl]-2-methylpropyl]carbamoyl]-4-[(7-methoxy-2-phenylquinolin-4-yl)oxy]cyclopent-2-en-1-yl]carbonyl)-L-norvaline [Thorstensson 2007]; N-[(2-[[(1S)-1-[[(1S)-1-cyclohexyl-2-(methylamino)-2-oxoethyl]carbamoyl]-2,2-dimethylpropyl]carbamoyl]-4-[(7-methoxy-2-phenylquinolin-4-yl)oxy]cyclopent-2-en-1-yl)carbonyl]-L-norvaline [Thorstensson 2007]; tert-butyl (1R,2S)-1-[[(2-[[(1S)-1-[[(1S)-1-cyclohexyl-2-(methylamino)-2-oxoethyl]carbamoyl]-2,2-dimethylpropyl]carbamoyl]-4-[(7-methoxy-2-phenylquinolin-4-yl)oxy]cyclopent-2-en-1-yl)carbonyl]amino]-2-ethenylcyclopropanecarboxylate [Thorstensson 2007]; tert-butyl (1R,2S)-1-[[(2-[[(1S)-1-[[(1S)-1-cyclohexyl-2-methoxy-2-oxoethyl]carbamoyl]-2,2-dimethylpropyl]carbamoyl]-4-[(7-methoxy-2-phenylquinolin-4-yl)oxy]cyclopent-2-en-1-yl)carbonyl]amino]-2-ethenylcyclopropanecarboxylate [Thorstensson 2007]; (3S)-3-[(7R,9S,12R)-9-[(1-[[(2-[[2-(dimethylamino)-2-oxo-1-phenylethyl]amino]-2-oxoethyl)amino](oxo)acetyl]butyl)carbamoyl]-11,14-dioxo-2,6-dioxa-10,13-diazatricyclo[14.3.1.17,10]henicosa-1(20),16,18-trien-12-yl]cyclohexanecarboxylic acid [Arasappan 2006]
Inhibitors (-) in Hepacivirus C: (4S,7S,9R)-4-tert-butyl-N-(1-[[(2-[[(1S)-2-(dimethylamino)-2-oxo-1-phenylethyl]amino]-2-oxoethyl)amino](oxo)acetyl]butyl)-2,5-dioxo-10,15-dioxa-3,6-diazatricyclo[14.3.1.16,9]henicosa-1(20),16,18-triene-7-carboxamide [Arasappan 2006]; (5R,8S,10R)-5-cyclohexyl-N-(1-[[(2-[[2-(dimethylamino)-2-oxo-1-phenylethyl]amino]-2-oxoethyl)amino](oxo)acetyl]butyl)-2-methyl-3,6-dioxo-11,15-dioxa-2,4,7-triazatricyclo[14.3.1.17,10]henicosa-1(20),16,18-triene-8-carboxamide [Arasappan 2006]; (5R,8S,10R)-5-cyclohexyl-N-(1-[[(2-[[2-(dimethylamino)-2-oxo-1-phenylethyl]amino]-2-oxoethyl)amino](oxo)acetyl]butyl)-3,6-dioxo-11,15-dioxa-2,4,7-triazatricyclo[14.3.1.17,10]henicosa-1(20),16,18-triene-8-carboxamide [Arasappan 2006]; (5R,8S,10R)-5-tert-butyl-N-(1-[[(2-[[2-(dimethylamino)-2-oxo-1-phenylethyl]amino]-2-oxoethyl)amino](oxo)acetyl]butyl)-3,6-dioxo-2,11,15-trioxa-4,7-diazatricyclo[14.3.1.17,10]henicosa-1(20),16,18-triene-8-carboxamide [Arasappan 2006]; (6R,8S,11R)-11-cyclohexyl-N-(1-[[(2-[[2-(dimethylamino)-2-oxo-1-phenylethyl]amino]-2-oxoethyl)amino](oxo)acetyl]butyl)-10,13-dioxo-2,5-dioxa-9,12-diazatricyclo[14.3.1.16,9]henicosa-1(20),16,18-triene-8-carboxamide [Arasappan 2006]; (7R,9S,12R)-12-cyclohexyl-N-(1-[[(2-[[2-(dimethylamino)-2-oxo-1-phenylethyl]amino]-2-oxoethyl)amino](oxo)acetyl]butyl)-11,14-dioxo-2,6-dioxa-10,13-diazatricyclo[14.3.1.17,10]henicosa-1(20),16,18-triene-9-carboxamide [Arasappan 2006]; (7R,9S,12R)-12-cyclohexyl-N-(1-[[(2-[[2-(dimethylamino)-2-oxo-1-phenylethyl]amino]-2-oxoethyl)amino](oxo)acetyl]butyl)-15-methyl-11,14-dioxo-2,6-dioxa-10,13,15-triazatricyclo[15.3.1.17,10]docosa-1(21),17,19-triene-9-carboxamide [Arasappan 2006]; (7R,9S,12R)-12-cyclohexyl-N-(1-[[(2-[[2-(dimethylamino)-2-oxo-1-phenylethyl]amino]-2-oxoethyl)amino](oxo)acetyl]butyl)-18-methoxy-11,14-dioxo-2,6-dioxa-10,13-diazatricyclo[14.3.1.17,10]henicosa-1(20),16,18-triene-9-carboxamide [Arasappan 2006]; (7R,9S,12R)-12-cyclohexyl-N-(1-[[(2-[[2-(dimethylamino)-2-oxo-1-phenylethyl]amino]-2-oxoethyl)amino](oxo)acetyl]butyl)-18-methyl-11,14-dioxo-2,6-dioxa-10,13-diazatricyclo[14.3.1.17,10]henicosa-1(20),16,18-triene-9-carboxamide [Arasappan 2006]; (7R,9S,12R)-12-cyclohexyl-N-(1-[[(2-[[2-(dimethylamino)-2-oxo-1-phenylethyl]amino]-2-oxoethyl)amino](oxo)acetyl]butyl)-19-methyl-11,14-dioxo-2,6-dioxa-10,13-diazatricyclo[14.3.1.17,10]henicosa-1(20),16,18-triene-9-carboxamide [Arasappan 2006]; 4-[(7R,9S,12R)-9-[(1-[[(2-[[2-(dimethylamino)-2-oxo-1-phenylethyl]amino]-2-oxoethyl)amino](oxo)acetyl]butyl)carbamoyl]-11,14-dioxo-2,6-dioxa-10,13-diazatricyclo[14.3.1.17,10]henicosa-1(20),16,18-trien-12-yl]cyclohexanecarboxylic acid [Arasappan 2006]
Inhibitors (-) in Hepacivirus C: (10R,13R)-N-(1-[[(2-[[(1R)-2-amino-2-oxo-1-phenylethyl]amino]-2-oxoethyl)amino](oxo)acetyl]butyl)-10-cyclohexyl-8,11-dioxo-2-oxa-9,12-diazabicyclo[13.3.1]nonadeca-1(19),15,17-triene-13-carboxamide [Venkatraman 2007]; (10S,13S)-10-cyclohexyl-N-(1-[[(2-[[(1S)-2-(dimethylamino)-2-oxo-1-phenylethyl]amino]-2-oxoethyl)amino](oxo)acetyl]butyl)-11-oxo-2,7-dioxa-8-thia-9,12-diazabicyclo[13.3.1]nonadeca-1(19),15,17-triene-13-carboxamide 8,8-dioxide [Venkatraman 2007]; (10S,13S)-10-cyclohexyl-N-(1-[[(2-[[(1S)-2-(dimethylamino)-2-oxo-1-phenylethyl]amino]-2-oxoethyl)amino](oxo)acetyl]butyl)-8,11-dioxo-2,7-dioxa-9,12-diazabicyclo[13.3.1]nonadeca-1(19),15,17-triene-13-carboxamide [Venkatraman 2007]; (10S,13S)-10-cyclohexyl-N-(1-[[(2-[[(1S)-2-(dimethylamino)-2-oxo-1-phenylethyl]amino]-2-oxoethyl)amino](oxo)acetyl]butyl)-8,11-dioxo-2-oxa-9,12-diazabicyclo[13.3.1]nonadeca-1(19),15,17-triene-13-carboxamide [Venkatraman 2007]; (10S,13S)-10-cyclohexyl-N-(1-[[(2-[[(1S)-2-(methylamino)-2-oxo-1-phenylethyl]amino]-2-oxoethyl)amino](oxo)acetyl]butyl)-8,11-dioxo-2-oxa-9,12-diazabicyclo[13.3.1]nonadeca-1(19),15,17-triene-13-carboxamide [Venkatraman 2007]; (11R,14R)-N-(1-[[(2-[[(1R)-2-amino-2-oxo-1-phenylethyl]amino]-2-oxoethyl)amino](oxo)acetyl]butyl)-11-cyclohexyl-9,12-dioxo-2-oxa-10,13-diazabicyclo[14.3.1]icosa-1(20),16,18-triene-14-carboxamide [Venkatraman 2007]; (11S,14S)-N-(1-[[(2-[[(1S)-2-amino-2-oxo-1-phenylethyl]amino]-2-oxoethyl)amino](oxo)acetyl]butyl)-11-cyclohexyl-9,12-dioxo-1,10,13,17-tetraazabicyclo[14.2.1]nonadeca-16(19),17-diene-14-carboxamide [Venkatraman 2007]; (1R)-1-([(4R)-1-[(2S)-2-[(tert-butoxycarbonyl)amino]heptanoyl]-4-[(7-methoxy-2-phenylquinolin-4-yl)oxy]-L-prolyl]amino)-2-ethenylcyclopropanecarboxylic acid [Venkatraman 2007]; (1R)-2-but-3-en-1-yl-1-[[(4R)-1-[(2S)-2-[(tert-butoxycarbonyl)amino]hept-6-enoyl]-4-(quinolin-4-yloxy)-L-prolyl]amino]cyclopropanecarboxylic acid [Venkatraman 2007]; (2R)-([N-[3-([[(9S,12S)-12-cyclohexyl-11,14-dioxo-2,10-dioxa-13-azatricyclo[15.2.2.13,7]docosa-1(19),3(22),4,6,17,20-hexaen-9-yl]carbonyl]amino)-2-oxohexanoyl]glycyl]amino)(phenyl)ethanoic acid [Venkatraman 2007]; (2R)-([N-[3-([[(9S,12S)-12-cyclohexyl-11,14-dioxo-2-oxa-10,13-diazatricyclo[15.2.2.13,7]docosa-1(19),3(22),4,6,17,20-hexaen-9-yl]carbonyl]amino)-2-oxohexanoyl]glycyl]amino)(phenyl)ethanoic acid [Venkatraman 2007]; (2R)-([N-[3-([[(9S,12S)-12-cyclohexyl-11,14-dioxo-2-oxa-10,13-diazatricyclo[16.2.2.13,7]tricosa-1(20),3(23),4,6,18,21-hexaen-9-yl]carbonyl]amino)-2-oxohexanoyl]glycyl]amino)(phenyl)ethanoic acid [Venkatraman 2007]
Inhibitors (-) in Hepacivirus C: (2R,6S,10E,14aR,16aS)-6-[(tert-butoxycarbonyl)amino]-2-[(7-methoxy-2-phenylquinolin-4-yl)oxy]-5,16-dioxo-1,2,3,6,7,8,9,12,13,13a,14,15,16,16a-tetradecahydrocyclopropa[e]pyrrolo[1,2-a][1,4]diazacyclopentadecine-14a(5H)-carboxylic acid [Venkatraman 2007]; (2R,6S,10E,14aR,16aS)-6-[(tert-butoxycarbonyl)amino]-5,16-dioxo-2-(quinolin-4-yloxy)-1,2,3,6,7,8,9,12,13,13a,14,15,16,16a-tetradecahydrocyclopropa[e]pyrrolo[1,2-a][1,4]diazacyclopentadecine-14a(5H)-carboxylic acid [Venkatraman 2007]; (2R,6S,10Z,14aR,16aS)-6-[(tert-butoxycarbonyl)amino]-2-[(7-methoxy-2-phenylquinolin-4-yl)oxy]-5,16-dioxo-1,2,3,6,7,8,9,12,13,13a,14,15,16,16a-tetradecahydrocyclopropa[e]pyrrolo[1,2-a][1,4]diazacyclopentadecine-14a(5H)-carboxylic acid [Venkatraman 2007]; (2R,6S,12Z,14aR,16aS)-2-[(8-chloro-2-ethoxyquinolin-4-yl)oxy]-6-[[(cyclopentyloxy)carbonyl]amino]-5,16-dioxo-1,2,3,6,7,8,9,10,11,13a,14,15,16,16a-tetradecahydrocyclopropa[e]pyrrolo[1,2-a][1,4]diazacyclopentadecine-14a(5H)-carboxylic acid [Venkatraman 2007]; (2R,6S,12Z,14aR,16aS)-6-[(tert-butoxycarbonyl)amino]-2-([7-methoxy-2-[2-(methylamino)-1,3-thiazol-4-yl]quinolin-4-yl]oxy)-5,16-dioxo-1,2,3,6,7,8,9,10,11,13a,14,15,16,16a-tetradecahydrocyclopropa[e]pyrrolo[1,2-a][1,4]diazacyclopentadecine-14a(5H)-carboxylic acid [Venkatraman 2007]; (2R,6S,12Z,14aR,16aS)-6-[(tert-butoxycarbonyl)amino]-2-[(7-methoxy-2-phenylquinolin-4-yl)oxy]-5,16-dioxo-1,2,3,6,7,8,9,10,11,13a,14,15,16,16a-tetradecahydrocyclopropa[e]pyrrolo[1,2-a][1,4]diazacyclopentadecine-14a(5H)-carboxylic acid [Venkatraman 2007]; (2R,6S,12Z,14aR,16aS)-6-[(tert-butoxycarbonyl)amino]-2-[(7-methoxyquinolin-4-yl)oxy]-5,16-dioxo-1,2,3,6,7,8,9,10,11,13a,14,15,16,16a-tetradecahydrocyclopropa[e]pyrrolo[1,2-a][1,4]diazacyclopentadecine-14a(5H)-carboxylic acid [Venkatraman 2007]; (2R,6S,12Z,14aR,16aS)-6-[(tert-butoxycarbonyl)amino]-2-[[(4-fluoro-1,3-dihydro-2H-isoindol-2-yl)carbonyl]oxy]-5,16-dioxo-1,2,3,6,7,8,9,10,11,13a,14,15,16,16a-tetradecahydrocyclopropa[e]pyrrolo[1,2-a][1,4]diazacyclopentadecine-14a(5H)-carboxylic acid [Venkatraman 2007]; (2R,6S,12Z,14aR,16aS)-6-[(tert-butoxycarbonyl)amino]-2-[[2-(1H-imidazol-1-yl)-7-methoxyquinolin-4-yl]oxy]-5,16-dioxo-1,2,3,6,7,8,9,10,11,13a,14,15,16,16a-tetradecahydrocyclopropa[e]pyrrolo[1,2-a][1,4]diazacyclopentadecine-14a(5H)-carboxylic acid [Venkatraman 2007]; (2R,6S,12Z,14aR,16aS)-6-[(tert-butoxycarbonyl)amino]-2-[[7-methoxy-2-(1H-pyrazol-1-yl)quinolin-4-yl]oxy]-5,16-dioxo-1,2,3,6,7,8,9,10,11,13a,14,15,16,16a-tetradecahydrocyclopropa[e]pyrrolo[1,2-a][1,4]diazacyclopentadecine-14a(5H)-carboxylic acid [Venkatraman 2007]
Inhibitors (-) in Hepacivirus C: (2R,6S,12Z,14aR,16aS)-6-[(tert-butoxycarbonyl)amino]-2-[[7-methoxy-2-(1H-pyrrol-1-yl)quinolin-4-yl]oxy]-5,16-dioxo-1,2,3,6,7,8,9,10,11,13a,14,15,16,16a-tetradecahydrocyclopropa[e]pyrrolo[1,2-a][1,4]diazacyclopentadecine-14a(5H)-carboxylic acid [Venkatraman 2007]; (2R,6S,12Z,14aR,16aS)-6-[(tert-butoxycarbonyl)amino]-2-[[7-methoxy-2-(4-methyl-1H-pyrazol-1-yl)quinolin-4-yl]oxy]-5,16-dioxo-1,2,3,6,7,8,9,10,11,13a,14,15,16,16a-tetradecahydrocyclopropa[e]pyrrolo[1,2-a][1,4]diazacyclopentadecine-14a(5H)-carboxylic acid [Venkatraman 2007]; (2R,6S,12Z,14aR,16aS)-6-[(tert-butoxycarbonyl)amino]-2-[[7-methoxy-2-(5-methyl-1,3,4-oxadiazol-2-yl)quinolin-4-yl]oxy]-5,16-dioxo-1,2,3,6,7,8,9,10,11,13a,14,15,16,16a-tetradecahydrocyclopropa[e]pyrrolo[1,2-a][1,4]diazacyclopentadecine-14a(5H)-carboxylic acid [Venkatraman 2007]; (2R,6S,12Z,14aR,16aS)-6-[[(cyclopentyloxy)carbonyl]amino]-2-[(5-ethoxythieno[3,2-b]pyridin-7-yl)oxy]-5,16-dioxo-1,2,3,6,7,8,9,10,11,13a,14,15,16,16a-tetradecahydrocyclopropa[e]pyrrolo[1,2-a][1,4]diazacyclopentadecine-14a(5H)-carboxylic acid [Venkatraman 2007]; (2R,6S,14aR,16aS)-6-[(tert-butoxycarbonyl)amino]-2-[(7-methoxy-2-phenylquinolin-4-yl)oxy]-5,16-dioxohexadecahydrocyclopropa[e]pyrrolo[1,2-a][1,4]diazacyclopentadecine-14a(5H)-carboxylic acid [Venkatraman 2007]; (2S)-([N-[3-([[(10S,13S)-10-cyclohexyl-8,11-dioxo-2,7-dioxa-9,12-diazabicyclo[13.3.1]nonadeca-1(19),15,17-trien-13-yl]carbonyl]amino)-2-oxohexanoyl]glycyl]amino)(phenyl)ethanoic acid [Venkatraman 2007]; (2S)-([N-[3-([[(3S,18S)-18-cyclohexyl-16,19-dioxo-3,4-dihydro-1H-7,2-(epoxyheptanoiminoethano)isoquinolin-3-yl]carbonyl]amino)-2-oxohexanoyl]glycyl]amino)(phenyl)ethanoic acid [Venkatraman 2007]; (2S)-([N-[3-([[(3S,6S)-6-cyclohexyl-5,8-dioxo-4,7-diazabicyclo[14.3.1]icosa-1(20),16,18-trien-3-yl]carbonyl]amino)-2-oxohexanoyl]glycyl]amino)(phenyl)ethanoic acid [Venkatraman 2007]; (2S)-([N-[3-([[(7R,9S,12S)-12-cyclohexyl-11,14-dioxo-2,6-dioxa-10,13-diazatricyclo[14.3.1.17,10]henicosa-1(20),16,18-trien-9-yl]carbonyl]amino)-2-oxohexanoyl]glycyl]amino)(phenyl)ethanoic acid [Venkatraman 2007]; (2S)-([N-[3-([[(9S,12S)-12-cyclohexyl-11,14-dioxo-2-oxa-10,13-diazatricyclo[17.2.2.13,7]tetracosa-1(21),3(24),4,6,19,22-hexaen-9-yl]carbonyl]amino)-2-oxohexanoyl]glycyl]amino)(phenyl)ethanoic acid [Venkatraman 2007]; (2S)-[([[3-([[(6S,8S,9R,10S,13S)-13-cyclohexyl-12,15-dioxo-2,7,23-trioxa-11,14-diazatetracyclo[15.3.1.16,9.18,11]tricosa-1(21),17,19-trien-10-yl]carbonyl]amino)-2-oxohexanoyl]amino]acetyl)amino](phenyl)ethanoic acid [Venkatraman 2007]
Inhibitors (-) in Hepacivirus C: (2S,5S)-N-(1-[[(2-[[(1S)-2-amino-2-oxo-1-phenylethyl]amino]-2-oxoethyl)amino](oxo)acetyl]butyl)-2-cyclohexyl-3,11,15-trioxo-1,4,10-triazacyclopentadecane-5-carboxamide [Venkatraman 2007]; (2S,5S)-N-(1-[[(2-[[(1S)-2-amino-2-oxo-1-phenylethyl]amino]-2-oxoethyl)amino](oxo)acetyl]butyl)-2-cyclohexyl-3,11,16-trioxo-1,4,10-triazacyclohexadecane-5-carboxamide [Venkatraman 2007]; (2S,5S)-N-(1-[[(2-[[(1S)-2-amino-2-oxo-1-phenylethyl]amino]-2-oxoethyl)amino](oxo)acetyl]butyl)-2-cyclohexyl-3,11,17-trioxo-1,4,10-triazacycloheptadecane-5-carboxamide [Venkatraman 2007]; (2S,5S)-N-(1-[[(2-[[(1S)-2-amino-2-oxo-1-phenylethyl]amino]-2-oxoethyl)amino](oxo)acetyl]butyl)-2-cyclohexyl-3,11,18-trioxo-1,4,10-triazacyclooctadecane-5-carboxamide [Venkatraman 2007]; (3R,12S,16R,17aS)-12-[(tert-butoxycarbonyl)amino]-16-[(7-methoxy-2-phenylquinolin-4-yl)oxy]-1,13-dioxohexadecahydro-1H-pyrrolo[1,2-a][1,4]diazacyclopentadecine-3-carboxylic acid [Venkatraman 2007]; (3S,12S,16R,17aS)-12-[(tert-butoxycarbonyl)amino]-16-[(7-methoxy-2-phenylquinolin-4-yl)oxy]-1,13-dioxohexadecahydro-1H-pyrrolo[1,2-a][1,4]diazacyclopentadecine-3-carboxylic acid [Venkatraman 2007]; (3S,18S)-18-cyclohexyl-N-(1-[[(2-[[(1S)-2-(dimethylamino)-2-oxo-1-phenylethyl]amino]-2-oxoethyl)amino](oxo)acetyl]butyl)-16,19-dioxo-3,4-dihydro-1H-7,2-(epoxyheptanoiminoethano)isoquinoline-3-carboxamide [Venkatraman 2007]; (3S,6S)-6-cyclohexyl-N-(1-[[(2-[[(1S)-2-(dimethylamino)-2-oxo-1-phenylethyl]amino]-2-oxoethyl)amino](oxo)acetyl]butyl)-5,8-dioxo-4,7-diazabicyclo[14.3.1]icosa-1(20),16,18-triene-3-carboxamide [Venkatraman 2007]; (5S,8S)-N-(1-[[(2-[[(1S)-2-amino-2-oxo-1-phenylethyl]amino]-2-oxoethyl)amino](oxo)acetyl]butyl)-5-cyclohexyl-3,6,14-trioxo-4,7,13-triazabicyclo[14.2.2]icosa-1(18),16,19-triene-8-carboxamide [Venkatraman 2007]; (5S,8S)-N-(1-[[(2-[[(1S)-2-amino-2-oxo-1-phenylethyl]amino]-2-oxoethyl)amino](oxo)acetyl]butyl)-5-cyclohexyl-3,6,14-trioxo-4,7,13-triazabicyclo[14.3.1]icosa-1(20),16,18-triene-8-carboxamide [Venkatraman 2007]; (5S,8S,10R)-5-cyclohexyl-N-(1-[[(2-[[(1S)-2-(dimethylamino)-2-oxo-1-phenylethyl]amino]-2-oxoethyl)amino](oxo)acetyl]butyl)-3,6-dioxo-11,16-dioxa-4,7-diazatricyclo[15.3.1.17,10]docosa-1(21),17,19-triene-8-carboxamide [Venkatraman 2007]; (6R,8S,11S)-11-cyclohexyl-N-(1-[[(2-[[(1S)-2-(dimethylamino)-2-oxo-1-phenylethyl]amino]-2-oxoethyl)amino](oxo)acetyl]butyl)-10,13-dioxo-2,5-dioxa-9,12-diazatricyclo[13.3.1.16,9]icosa-1(19),15,17-triene-8-carboxamide [Venkatraman 2007]
Inhibitors (-) in Hepacivirus C: (6S,11S,20S)-11-tert-butyl-N-(1-[[(2-[[(1S)-2-(dimethylamino)-2-oxo-1-phenylethyl]amino]-2-oxoethyl)amino](oxo)acetyl]butyl)-10,13-dioxo-2,5-dioxa-9,12-diazatricyclo[13.3.1.16,9]icosa-1(19),15,17-triene-20-carboxamide [Venkatraman 2007]; (6S,8S,9R,10S,13S)-13-cyclohexyl-N-(1-[[(2-[[(1S)-2-(dimethylamino)-2-oxo-1-phenylethyl]amino]-2-oxoethyl)amino](oxo)acetyl]butyl)-12,15-dioxo-2,7,23-trioxa-11,14-diazatetracyclo[15.3.1.16,9.18,11]tricosa-1(21),17,19-triene-10-carboxamide [Venkatraman 2007]; (7R,9S)-12-(2,3-dihydro-1H-inden-1-yl)-N-(1-[[(2-[[(1S)-2-(dimethylamino)-2-oxo-1-phenylethyl]amino]-2-oxoethyl)amino](oxo)acetyl]butyl)-5,5-dimethyl-11,14-dioxo-2,6-dioxa-10,13-diazatricyclo[14.3.1.17,10]henicosa-1(20),16,18-triene-9-carboxamide [Venkatraman 2007]; (7R,9S,12S)-12-cyclohexyl-N-(1-[[(2-[[(1S)-2-(dimethylamino)-2-oxo-1-phenylethyl]amino]-2-oxoethyl)amino](oxo)acetyl]butyl)-11,14-dioxo-2,6-dioxa-10,13-diazatricyclo[14.3.1.17,10]henicosa-1(20),16,18-triene-9-carboxamide [Venkatraman 2007]; (7R,9S,12S)-12-cyclohexyl-N-(1-[[(2-[[(1S)-2-(dimethylamino)-2-oxo-1-phenylethyl]amino]-2-oxoethyl)amino](oxo)acetyl]butyl)-11,14-dioxo-6-(phenylsulfonyl)-2-oxa-6,10,13-triazatricyclo[14.3.1.17,10]henicosa-1(20),16,18-triene-9-carboxamide [Venkatraman 2007]; (7R,9S,12S)-12-cyclohexyl-N-(1-[[(2-[[(1S)-2-(dimethylamino)-2-oxo-1-phenylethyl]amino]-2-oxoethyl)amino](oxo)acetyl]butyl)-5,5-dimethyl-11,14-dioxo-2,6-dioxa-10,13-diazatricyclo[14.3.1.17,10]henicosa-1(20),16,18-triene-9-carboxamide [Venkatraman 2007]; (7R,9S,12S)-12-cyclohexyl-N-(1-[[(2-[[(1S)-2-hydroxy-1-phenylethyl]amino]-2-oxoethyl)amino](oxo)acetyl]butyl)-11,14-dioxo-2,6-dioxa-10,13-diazatricyclo[14.3.1.17,10]henicosa-1(20),16,18-triene-9-carboxamide [Venkatraman 2007]; (7R,9S,12S)-12-tert-butyl-N-(1-[[(2-[[(1S)-2-(dimethylamino)-2-oxo-1-phenylethyl]amino]-2-oxoethyl)amino](oxo)acetyl]butyl)-5,5-dimethyl-11,14-dioxo-2,6-dioxa-10,13-diazatricyclo[14.3.1.17,10]henicosa-1(20),16,18-triene-9-carboxamide [Venkatraman 2007]; (7R,9S,12S)-N-(1-[[(2-[[(1S)-2-(dimethylamino)-2-oxo-1-phenylethyl]amino]-2-oxoethyl)amino](oxo)acetyl]butyl)-5,5-dimethyl-12-(1-methylethyl)-11,14-dioxo-2,6-dioxa-10,13-diazatricyclo[14.3.1.17,10]henicosa-1(20),16,18-triene-9-carboxamide [Venkatraman 2007]; (7R,9S,12S)-N-(1-[[(2-[[(1S)-2-(dimethylamino)-2-oxo-1-phenylethyl]amino]-2-oxoethyl)amino](oxo)acetyl]butyl)-5,5-dimethyl-12-(2-methylpropyl)-11,14-dioxo-2,6-dioxa-10,13-diazatricyclo[14.3.1.17,10]henicosa-1(20),16,18-triene-9-carboxamide [Venkatraman 2007]
Inhibitors (-) in Hepacivirus C: (7R,9S,12S)-N-(1-[[(2-[[(S)-cyano(phenyl)methyl]amino]-2-oxoethyl)amino](oxo)acetyl]butyl)-12-cyclohexyl-11,14-dioxo-2,6-dioxa-10,13-diazatricyclo[14.3.1.17,10]henicosa-1(20),16,18-triene-9-carboxamide [Venkatraman 2007]; (7S,12S,21S)-12-tert-butyl-N-(1-[[(2-[[(1S)-2-(dimethylamino)-2-oxo-1-phenylethyl]amino]-2-oxoethyl)amino](oxo)acetyl]butyl)-11,14-dioxo-2,6-dioxa-10,13-diazatricyclo[14.3.1.17,10]henicosa-1(20),16,18-triene-21-carboxamide [Venkatraman 2007]; 3-[(2R,5S,8S)-8-[(1-[[(2-[[(1S)-2-amino-2-oxo-1-phenylethyl]amino]-2-oxoethyl)amino](oxo)acetyl]butyl)carbamoyl]-5-cyclohexyl-3,6,14,18-tetraoxo-1,4,7,13-tetraazacyclooctadecan-2-yl]propanoic acid [Venkatraman 2007]; 3-[(3S,6R,17S)-17-[(1-[[(2-[[(1S)-2-amino-2-oxo-1-phenylethyl]amino]-2-oxoethyl)amino](oxo)acetyl]butyl)carbamoyl]-3-cyclohexyl-2,5,8,11-tetraoxo-1,4,7,12-tetraazacycloheptadecan-6-yl]propanoic acid [Venkatraman 2007]; BILN 2061 (potent inhibitor) [Venkatraman 2007]; macrocyclic peptidic inhibitors, are less susceptible to hydrolytic degradation by proteases, have markedly improved oral absorption, and pharmacokinetic properties compared to corresponding acyclic analogs [Venkatraman 2007]; tert-butyl (2S)-([N-[3-([[(3S,18S)-18-cyclohexyl-16,19-dioxo-3,4-dihydro-1H-7,2-(epoxyheptanoiminoethano)isoquinolin-3-yl]carbonyl]amino)-2-oxohexanoyl]glycyl]amino)(phenyl)ethanoate [Venkatraman 2007]; tert-butyl (2S)-([N-[3-([[(3S,6S)-6-cyclohexyl-5,8-dioxo-4,7-diazabicyclo[14.3.1]icosa-1(20),16,18-trien-3-yl]carbonyl]amino)-2-oxohexanoyl]glycyl]amino)(phenyl)ethanoate [Venkatraman 2007]; tert-butyl (2S)-([N-[3-([[(7R,9S,12S)-12-cyclohexyl-11,14-dioxo-2,6-dioxa-10,13-diazatricyclo[14.3.1.17,10]henicosa-1(20),16,18-trien-9-yl]carbonyl]amino)-2-oxohexanoyl]glycyl]amino)(phenyl)ethanoate [Venkatraman 2007]; tert-butyl (2S)-[([[3-([[(6S,8S,9R,10S,13S)-13-cyclohexyl-12,15-dioxo-2,7,23-trioxa-11,14-diazatetracyclo[15.3.1.16,9.18,11]tricosa-1(21),17,19-trien-10-yl]carbonyl]amino)-2-oxohexanoyl]amino]acetyl)amino](phenyl)ethanoate [Venkatraman 2007]; tert-butyl [(2R,6S,12Z,14aR,16aS)-14a-[(cyclopropylsulfonyl)carbamoyl]-2-[(6-methoxyisoquinolin-1-yl)oxy]-5,16-dioxo-1,2,3,6,7,8,9,11,13a,14,14a,15,16,16a-tetradecahydro-5H-cyclopropa[e]pyrrolo[2,1-i][1,7,10]oxadiazacyclopentadecin-6-yl]carbamate [Venkatraman 2007]; [(2R,5S,8S)-8-[(1-[[(2-[[(1S)-2-amino-2-oxo-1-phenylethyl]amino]-2-oxoethyl)amino](oxo)acetyl]butyl)carbamoyl]-5-cyclohexyl-3,6,14,18-tetraoxo-1,4,7,13-tetraazacyclooctadecan-2-yl]acetic acid [Venkatraman 2007]
Inhibitors (-) in Hepacivirus C: [(3S,6R,17S)-17-[(1-[[(2-[[(1S)-2-amino-2-oxo-1-phenylethyl]amino]-2-oxoethyl)amino](oxo)acetyl]butyl)carbamoyl]-3-cyclohexyl-2,5,8,11-tetraoxo-1,4,7,12-tetraazacycloheptadecan-6-yl]acetic acid [Venkatraman 2007]; ITMN-C (active site inhibitor of the NS3-4A protease) [Johnson 2007]; SCH6 (active site inhibitor of the NS3-4A protease) [Johnson 2007]; VX-950 (telaprevir) [Zhou 2007]; 1-aminocyclopropane-1-carboxylic acid ketoacid (electrophilic and acidic compound) [Poliakov 2007]; 1-aminocyclopropane-1-carboxylic acid ketotetrazole (electrophilic and acidic compound) [Poliakov 2007]; 1-aminocyclopropane-1-carboxylic acid pentafluoroethyl ketone (electrophilic and non-acidic compound) [Poliakov 2007]; 1-aminocyclopropanecarboxylic acid (non-electrophilic and acidic compound) [Poliakov 2007]; L-aminobutyric acid carboxylic acid (non-electrophilic and acidic compound) [Poliakov 2007]; L-aminobutyric acid pentafluoroethyl ketone (electrophilic and non-acidic compound) [Poliakov 2007]; L-norvaline carboxylic acid (non-electrophilic and acidic compound) [Poliakov 2007]; L-norvaline ketotetrazole (electrophilic and acidic compound) [Poliakov 2007]; L-norvaline pentafluoroethyl ketone (electrophilic and non-acidic compound) [Poliakov 2007]; electrophilic compounds with a pentafluoroethyl ketone group show stronger inhibition at pH 8 than pH 6, the difference is only significant at high ionic strength. Electrophilic compounds with an acidic C-terminal group or a cyclic P1 residue show a lower inhibitory effect at pH 8 than at pH 6, inconsistent with a mechanism-based inhibition. All electrophilic compounds have a strong inhibition at pH 6, when mechanism-based inhibition is unlikely [Poliakov 2007]; decrease in the efficiency of expression of NS3/4A protease, as the concentration of Hepatitis C virus-infected cells increases [Breiman 2006]; BILN2061 (NS3 protease inhibitor, fully restores MAVS/IPS-1-dependent IFN-alpha promoter activity in Hepatitis C virus-infected cells) [Cheng 2006]; N-[17-[2-(4-isopropylthiazole-2-yl)-7-methoxy-8-methylquinolin-4-yloxy]-13-methyl-2,14-dioxo-3,13-diazatricyclo [13.3.0.0(4,6)]octadec-7-ene-4-carbonyl](cyclopropyl)sulfonamide (HCV replication in a cellular assay (subgenomic 1b replicon) is inhibited with a half-maximal effective concentration (EC50) of 8 nM. The compound is synergistic with alpha interferon and an NS5B inhibitor in the replicon model and additive with ribavirin. In rats, the compound is extensively distributed to the liver and intestinal tract, and the absolute bioavailability is 44% after a single oral administration. Compound concentrations detected in both plasma and liver at 8 h postdosing are above the EC99 value measured in the replicon) [Lin 2009]
Inhibitors (-) in Hepacivirus C: (1S,5R)-N-(1-amino-5,5-difluoro-1,2-dioxoheptan-3-yl)-3-((S)-2-(3-tert-butylureido)-3,3-dimethylbutanoyl)-6,6-dimethyl-3-azabicyclo[3.1.0]hexane-2-carboxamide [Bogen 2008]; (1S,5R)-N-(1-amino-5,5-difluoro-1,2-dioxohexan-3-yl)-3-((S)-2-(3-tert-butylureido)-3,3-dimethylbutanoyl)-6,6-dimethyl-3-azabicyclo[3.1.0]hexane-2-carboxamide [Bogen 2008]; (1S,5R)-N-(1-amino-6,6,6-trifluoro-1,2-dioxohexan-3-yl)-3-((S)-2-(3-tert-butylureido)-3,3-dimethylbutanoyl)-6,6-dimethyl-3-azabicyclo[3.1.0]hexane-2-carboxamide [Bogen 2008]; (1S,5R)-N-(1-amino-7,7,7-trifluoro-1,2-dioxoheptan-3-yl)-3-((S)-2-(3-tert-butylureido)-3,3-dimethylbutanoyl)-6,6-dimethyl-3-azabicyclo[3.1.0]hexane-2-carboxamide [Bogen 2008]; (1S,5R)-N-(4-amino-1-((1s,3S)-3-hydroxycyclobutyl)-3,4-dioxobutan-2-yl)-3-((S)-2-(3-tert-butylureido)-3,3-dimethylbutanoyl)-6,6-dimethyl-3-azabicyclo[3.1.0]hexane-2-carboxamide [Bogen 2008]; (1S,5R)-N-(4-amino-1-(1-fluorocyclobutyl)-3,4-dioxobutan-2-yl)-3-((S)-2-(3-tert-butylureido)-3,3-dimethylbutanoyl)-6,6-dimethyl-3-azabicyclo[3.1.0]hexane-2-carboxamide [Bogen 2008]; (1S,5R)-N-(4-amino-1-(1-hydroxycyclobutyl)-3,4-dioxobutan-2-yl)-3-((S)-2-(3-tert-butylureido)-3,3-dimethylbutanoyl)-6,6-dimethyl-3-azabicyclo[3.1.0]hexane-2-carboxamide [Bogen 2008]; (1S,5R)-N-(4-amino-1-(2,2-difluorocyclopropyl)-3,4-dioxobutan-2-yl)-3-((S)-2-(3-tert-butylureido)-3,3-dimethylbutanoyl)-6,6-dimethyl-3-azabicyclo[3.1.0]hexane-2-carboxamide [Bogen 2008]; (1S,5R)-N-(4-amino-1-(3,3-difluorocyclobutyl)-3,4-dioxobutan-2-yl)-3-((S)-2-(3-tert-butylureido)-3,3-dimethylbutanoyl)-6,6-dimethyl-3-azabicyclo[3.1.0]hexane-2-carboxamide [Bogen 2008]; (1S,5R)-N-(4-amino-1-cyclobutyl-3,4-dioxobutan-2-yl)-3-((S)-2-(3-tert-butylureido)-3,3-dimethylbutanoyl)-6,6-dimethyl-3-azabicyclo[3.1.0]hexane-2-carboxamide [Bogen 2008, Avolio 2009]; (1S,5R)-N-(5-amino-1,1,1-trifluoro-4,5-dioxopentan-3-yl)-3-((S)-2-(3-tert-butylureido)-3,3-dimethylbutanoyl)-6,6-dimethyl-3-azabicyclo[3.1.0]hexane-2-carboxamide [Bogen 2008]; N-{17-[8-chloro-2-(4-isopropylthiazol-2-yl)-7-methoxy-quinolin-4-yloxy]-2,14-dioxo-3,15-diazatricyclo [13.3.0.0]octadec-7-ene-4-carbonyl}-(1-methylcyclo propyl)-(1-methylcyclopropyl)sulfonamide (EC50 = 3.76 nM, non-cytotoxic (CC50 above 0.020 nM), and metabolically stable HCV inhibitor. Compound exhibits advantageous drug metabolism and pharmacokinetic properties in rat and dog, with a high liver exposure after oral administration, but limited heart exposure observed in rat) [Raboisson 2008]
Inhibitors (-) in Hepacivirus C: (1S,3aR,6aS)-2-((S)-2-((S)-2-cyclohexyl-2-(pyrazine-2-carboxamido)acetamido)-3,3-dimethylbutanoyl)-N-((S)-1-(cyclopropylamino)-1,2-dioxohexan-3-yl)octahydrocyclopenta[c]pyrrole-1-carboxamide [Avolio 2009]; (5R,7S,10S)-10-cyclopentyl-N-[(1S)-1-[(cyclopropylamino)(oxo)acetyl]butyl]-3,9,12-trioxo-6,7,9,10,11,12,14,15,16,17,18,19-dodecahydro-1H,5H-2,23:5,8-dimethano-4,13,2,8,11-benzodioxatriazacyclohenicosine-7(3H)-carboxamide [Avolio 2009]; (5R,7S,10S)-10-tert-butyl-3,9,12-trioxo-N-[(1S)-1-[oxo(prop-2-en-1-ylamino)acetyl]butyl]-6,7,9,10,11,12,14,15,16,17,18,19-dodecahydro-1H,5H-2,23:5,8-dimethano-4,13,2,8,11-benzodioxatriazacyclohenicosine-7(3H)-carboxamide [Avolio 2009]; (5R,7S,10S)-10-tert-butyl-3,9,12-trioxo-N-[(1S)-1-[oxo[(1-phenylethyl)amino]acetyl]butyl]-6,7,9,10,11,12,14,15,16,17,18,19-dodecahydro-1H,5H-2,23:5,8-dimethano-4,13,2,8,11-benzodioxatriazacyclohenicosine-7(3H)-carboxamide [Avolio 2009]; (5R,7S,10S)-10-tert-butyl-3,9,12-trioxo-N-[(1S)-1-[oxo[(pyridin-2-ylmethyl)amino]acetyl]butyl]-6,7,9,10,11,12,14,15,16,17,18,19-dodecahydro-1H,5H-2,23:5,8-dimethano-4,13,2,8,11-benzodioxatriazacyclohenicosine-7(3H)-carboxamide [Avolio 2009]; (5R,7S,10S)-10-tert-butyl-N-[(1S)-1-[(cyclobutylamino)(oxo)acetyl]butyl]-3,9,12-trioxo-6,7,9,10,11,12,14,15,16,17,18,19-dodecahydro-1H,5H-2,23:5,8-dimethano-4,13,2,8,11-benzodioxatriazacyclohenicosine-7(3H)-carboxamide [Avolio 2009]; (5R,7S,10S)-10-tert-butyl-N-[(1S)-1-[(cyclopentylamino)(oxo)acetyl]butyl]-3,9,12-trioxo-6,7,9,10,11,12,14,15,16,17,18,19-dodecahydro-1H,5H-2,23:5,8-dimethano-4,13,2,8,11-benzodioxatriazacyclohenicosine-7(3H)-carboxamide [Avolio 2009]; (5R,7S,10S)-10-tert-butyl-N-[(1S)-1-[(cyclopropylamino)(oxo)acetyl]butyl]-3,9,12-trioxo-1,6,7,9,10,11,12,14,15,16,17,18-dodecahydro-5H-2,22:5,8-dimethano-4,13,2,8,11-benzodioxatriazacycloicosine-7(3H)-carboxamide [Avolio 2009]; (5R,7S,10S)-10-tert-butyl-N-[(1S)-1-[(cyclopropylamino)(oxo)acetyl]butyl]-3,9,12-trioxo-6,7,9,10,11,12,14,15,16,17,18,19-dodecahydro-1H,5H-2,23:5,8-dimethano-4,13,2,8,11-benzodioxatriazacyclohenicosine-7(3H)-carboxamide [Avolio 2009]; (5R,7S,10S)-10-tert-butyl-N-[(1S)-1-[[(1-methylpropyl)amino](oxo)acetyl]butyl]-3,9,12-trioxo-6,7,9,10,11,12,14,15,16,17,18,19-dodecahydro-1H,5H-2,23:5,8-dimethano-4,13,2,8,11-benzodioxatriazacyclohenicosine-7(3H)-carboxamide [Avolio 2009]; (5R,7S,10S)-N-[(1S)-1-[(benzylamino)(oxo)acetyl]butyl]-10-tert-butyl-3,9,12-trioxo-6,7,9,10,11,12,14,15,16,17,18,19-dodecahydro-1H,5H-2,23:5,8-dimethano-4,13,2,8,11-benzodioxatriazacyclohenicosine-7(3H)-carboxamide [Avolio 2009]
Inhibitors (-) in Hepacivirus C: (1R,5S)-N-[3-amino-1-(cyclobutylmethyl)-2,3-dioxopropyl]-3-[2(S)-[[[(1,1-dimethylethyl)amino]carbonyl]amino]-3,3-dimethyl-1-oxobutyl]-6,6-dimethyl-3-azabicyclo[3.1.0]hexan-2(S)-carboxamide (Boceprevir: EC50 and EC90 values, determined in a bicistronic, subgenomic, cell-based replicon assay run over 72 h using Huh-7 hepatoma cells, are 200 and 400 nM, respectively. Preclinical, metabolism and pharmacokinetics data are very promising. Currently ongoing phase II clinical trials demonstrate the compound to be well tolerated) [Mederacke 2009]; BILN2061 [Lenz 2010]; boceprevir [Lenz 2010, Bondada 2013, Meeprasert 2014, Wei 2018]; ITMN-191 [Lenz 2010]; TMC435 (small-molecule reversible noncovalent inhibitor of the NS3/4A serine protease) [Lenz 2010]; MK-7009 (i.e. (1R,21S,24S)-21-tert-butyl-N-((1R,2R)-1-[[(cyclopropylsulfonyl)amino]carbonyl]-2-ethylcyclopropyl)-16,16-dimethyl-3,19,22-trioxo-2,18-dioxa-4,20,23-triazatetracyclo[21.2.1.14,70.06,11]heptacosa-6,8,10-triene-24-carboxamide, potent and selective inhibitor of hepatitis C virus NS3/4A protease) [Liverton 2010]; SCH-503034 [Liverton 2010]; BILN-2061 (about 90% inhibition at 40 nM) [Salloum 2010]; STAT-C [Peres-da-Silva 2010]; telaprevir (VX-950) [Peres-da-Silva 2010]; (2R,6S,12Z,13aS,14aR,16aS)-6-[[(cyclopentyloxy)carbonyl]amino]-2-([7-methoxy-2-[2-(propan-2-ylamino)-1,3-thiazol-4-yl]quinolin-4-yl]oxy)-5,16-dioxo-1,2,3,6,7,8,9,10,11,13a,14,15,16,16a-tetradecahydrocyclopropa[e]pyrrolo[1,2-a][1,4]diazacyclopentadecine [Thibeault 2009]; (2S,4S)-1-((S)-2-((R)-2-cyclohexyl-2-(prop-1-en-2-ylamino)acetamido)-3,3-dimethylbutanoyl)-N-((1S,2R)-1-(cyclopropylsulfonylcarbamoyl)-2-vinylcyclopropyl)-4-phenylpyrrolidine-2-carboxamide [Thibeault 2009]; (2S,6S,12Z,13aS,14aR,16aS)-6-[[(cyclopentyloxy)carbonyl]amino]-2-[4-(4-methoxyphenyl)-1H-1,2,3-triazol-1-yl]-5,16-dioxo-1,2,3,6,7,8,9,10,11,13a,14,15,16,16a-tetradecahydrocyclopropa[e]pyrrolo[1,2-a][1,4]diazacyclopentadecine-14a(5H)-carboxylic acid [Thibeault 2009]; N-(tert-butoxycarbonyl)-3-methyl-L-valyl-(4R)-N-[(1R,2S)-1-carboxy-2-ethenylcyclopropyl]-4-([2-[2-(dimethylamino)-1,3-thiazol-4-yl]pyridin-4-yl]oxy)-L-prolinamide [Thibeault 2009]; N-(tert-butoxycarbonyl)-3-methyl-L-valyl-(4R)-N-[(1R,2S)-1-carboxy-2-ethenylcyclopropyl]-4-[(7-methoxy-2-phenylquinolin-4-yl)oxy]-L-prolinamide [Thibeault 2009]; N-acetyl-L-aspartyl-L-glutamyl-L-isoleucyl-L-valyl-(3R)-3-(benzyloxy)-L-prolyl-N-[(1S)-1-phenylethyl]-L-norleucinamide [Thibeault 2009]; N-[(cyclopentyloxy)carbonyl]-3-methyl-L-valyl-(4R)-N-[(1R,2R)-1-[(cyclopropylsulfonyl)carbamoyl]-2-(methylideneamino)cyclopropyl]-4-hydroxy-L-prolinamide [Thibeault 2009]

Enzyme: EC 3.4.21.98: hepacivirin.

References:
[Thorstensson 2007] Thorstensson, F.; Wangsell, F.; Kvarnstroem, I.; Vrang, L.; Hamelink, E.; Jansson, K.; Hallberg, A.; Rosenquist, S.; Samuelsson, B. Synthesis of novel potent hepatitis C virus NS3 protease inhibitors: discovery of 4-hydroxy-cyclopent-2-ene-1,2-dicarboxylic acid as a N-acyl-L-hydroxyproline bioisostere (2007), Bioorg. Med. Chem., 15, 827-838.
[Arasappan 2006] Arasappan, A.; Njoroge, F.G.; Chen, K.X.; Venkatraman, S.; Parekh, T.N.; Gu, H.; Pichardo, J.; Butkiewicz, N.; Prongay, A.; Madison, V.; Girijavallabhan, V. P2-P4 macrocyclic inhibitors of hepatitis C virus NS3-4A serine protease (2006), Bioorg. Med. Chem. Lett., 16, 3960-3965.
[Venkatraman 2007] Venkatraman, S.; Njoroge, F.G. Macrocyclic inhibitors of HCV NS3-4A protease: design and structure activity relationship (2007), Curr. Top. Med. Chem., 7, 1290-1301.
[Johnson 2007] Johnson, C.L.; Owen, D.M.; Gale, M. Functional and therapeutic analysis of hepatitis C virus NS3.4A protease control of antiviral immune defense (2007), J. Biol. Chem., 282, 10792-10803.
[Zhou 2007] Zhou, Y.; Mueh, U.; Hanzelka, B.L.; Bartels, D.J.; Wei, Y.; Rao, B.G.; Brennan, D.L.; Tigges, A.M.; Swenson, L.; Kwong, A.D.; Lin, C. Phenotypic and structural analyses of hepatitis C virus NS3 protease Arg155 variants: sensitivity to telaprevir (VX-950) and interferon alpha (2007), J. Biol. Chem., 282, 22619-22628.
[Poliakov 2007] Poliakov, A.; Sandstroem, A.; Akerblom, E.; Danielson, U.H. Mechanistic studies of electrophilic protease inhibitors of full length hepatic C virus (HCV) NS3 (2007), J. Enzyme Inhib. Med. Chem., 22, 191-199.
[Breiman 2006] Breiman, A.; Vitour, D.; Vilasco, M.; Ottone, C.; Molina, S.; Pichard, L.; Fournier, C.; Delgrange, D.; Charneau, P.; Duverlie, G.; Wychowski, C.; Maurel, P.; Meurs, E.F. A hepatitis C virus (HCV) NS3/4A protease-dependent strategy for the identification and purification of HCV-infected cells (2006), J. Gen. Virol., 87, 3587-3598.
[Cheng 2006] Cheng, G.; Zhong, J.; Chisari, F.V. Inhibition of dsRNA-induced signaling in hepatitis C virus-infected cells by NS3 protease-dependent and -independent mechanisms (2006), Proc. Natl. Acad. Sci. USA, 103, 8499-8504.
[Lin 2009] Lin, T.I.; Lenz, O.; Fanning, G.; Verbinnen, T.; Delouvroy, F.; Scholliers, A.; Vermeiren, K.; Rosenquist, A.; Edlund, M.; Samuelsson, B.; Vrang, L.; de Kock, H.; Wigerinck, P.; Raboisson, P.; Simmen, K. In vitro activity and preclinical profile of TMC435350, a potent hepatitis C virus protease inhibitor (2009), Antimicrob. Agents Chemother., 53, 1377-1385.
[Bogen 2008] Bogen, S.; Arasappan, A.; Pan, W.; Ruan, S.; Padilla, A.; Saksena, A.K.; Girijavallabhan, V.; Njoroge, F.G. Hepatitis C virus NS3-4A serine protease inhibitors: SAR of new P1 derivatives of SCH 503034 (2008), Bioorg. Med. Chem. Lett., 18, 4219-4223.
[Raboisson 2008] Raboisson, P.; Lin, T.I.; Kock, H.; Vendeville, S.; Vreken, W.V.; McGowan, D.; Tahri, A.; Hu, L.; Lenz, O.; Delouvroy, F.; Surleraux, D.; Wigerinck, P.; Nilsson, M.; Rosenquist, S.; Samuelsson, B.; Simmen, K. Discovery of novel potent and selective dipeptide hepatitis C virus NS3/4A serine protease inhibitors (2008), Bioorg. Med. Chem. Lett., 18, 5095-5100.
[Avolio 2009] Avolio, S.; Robertson, K.; Hernando, J.I.; DiMuzio, J.; Summa, V. Inhibitors of hepatitis C virus NS3/4A: alpha-ketoamide based macrocyclic inhibitors (2009), Bioorg. Med. Chem. Lett., 19, 2295-2298.
[Mederacke 2009] Mederacke, I.; Wedemeyer, H.; Manns, M.P. Boceprevir, an NS3 serine protease inhibitor of hepatitis C virus, for the treatment of HCV infection (2009), Curr. Opin. Investig. Drugs, 10, 181-189.
[Lenz 2010] Lenz, O.; Verbinnen, T.; Lin, T.I.; Vijgen, L.; Cummings, M.D.; Lindberg, J.; Berke, J.M.; Dehertogh, P.; Fransen, E.; Scholliers, A.; Vermeiren, K.; Ivens, T.; Raboisson, P.; Edlund, M.; Storm, S.; Vrang, L.; de Kock, H.; Fanning, G.C.; Simmen, K.A. In vitro resistance profile of the hepatitis C virus NS3/4A protease inhibitor TMC435 (2010), Antimicrob. Agents Chemother., 54, 1878-1887.
[Liverton 2010] Liverton, N.J.; Carroll, S.S.; Dimuzio, J.; Fandozzi, C.; Graham, D.J.; Hazuda, D.; Holloway, M.K.; Ludmerer, S.W.; McCauley, J.A.; McIntyre, C.J.; Olsen, D.B.; Rudd, M.T.; Stahlhut, M.; Vacca, J.P. MK-7009, a potent and selective inhibitor of hepatitis C virus NS3/4A protease (2010), Antimicrob. Agents Chemother., 54, 305-311.
[Salloum 2010] Salloum, S.; Kluge, S.F.; Kim, A.Y.; Roggendorf, M.; Timm, J. The resistance mutation R155K in the NS3/4A protease of hepatitis C virus also lead the virus to escape from HLA-A*68-restricted CD8 T cells (2010), Antiviral Res., 87, 272-275.
[Peres-da-Silva 2010] Peres-da-Silva, A.; de Almeida, A.J.; Lampe, E. Mutations in hepatitis C virus NS3 protease domain associated with resistance to specific protease inhibitors in antiviral therapy naive patients (2010), Arch. Virol., 155, 807-811.
[Thibeault 2009] Thibeault, D.; Massariol, M.J.; Zhao, S.; Welchner, E.; Goudreau, N.; Gingras, R.; Llinas-Brunet, M.; White, P.W. Use of the fused NS4A peptide-NS3 protease domain to study the importance of the helicase domain for protease inhibitor binding to hepatitis C virus NS3-NS4A (2009), Biochemistry, 48, 744-753.
[Bondada 2013] Bondada, L.; Rondla, R.; Pradere, U.; Liu, P.; Li, C.; Bobeck, D.; McBrayer, T.; Tharnish, P.; Courcambeck, J.; Halfon, P.; Whitaker, T.; Amblard, F.; Coats, S.J.; Schinazi, R.F. Azetidines and spiro azetidines as novel P2 units in hepatitis C virus NS3 protease inhibitors (2013), Bioorg. Med. Chem. Lett., 23, 6325-6330.
[Meeprasert 2014] Meeprasert, A.; Hannongbua, S.; Rungrotmongkol, T. Key binding and susceptibility of NS3/4A serine protease inhibitors against hepatitis C virus (2014), J. Chem. Inf. Model., 54, 1208-1217.
[Wei 2018] Wei, Y.; Yang, J.; Kishore Sakharkar, M.; Wang, X.; Liu, Q.; Du, J.; Zhang, J.J. Evaluating the inhibitory effect of eight compounds from Daphne papyracea against the NS3/4A protease of hepatitis C virus (2018), Nat. Prod. Res., 0, 1-4 .